FRAP1-RHEB (Rheb and mTORC1 [mTOR (mammalian target of rapamycin) complex)
Signalling relations curated in SPIKE. Organism: Homo sapiens.

- Complex with members: RHEB, MTOR